# spore coat protein T
KEGG ortholog K06339
Symbol: cotT

Functional classification
- KEGG Orthology (KO) > Not Included in Pathway or Brite > Unclassified: signaling and cellular processes > Cell growth

Genes in model organisms
- Bacillus subtilis subsp. subtilis 168: cotT
